CEP43: pathway-derived functional interactions
Reactome functional interaction network. Organism: Homo sapiens.

CEP43 acts on [catalysis] RAB8A, STAT1, STAT3.
CEP43 is acted on by [activation] SEPTIN2.
CEP43 is acted on by [catalysis, same complex, shared input] PLK1.
CEP43 is functionally linked, without direction, to [same complex, shared input] AHI1, AJUBA, B9D1, B9D2, BORA, C2CD3, CC2D2A, CEP164, CEP83, CEP89, FBF1, HMMR, MARK4, MKS1, MZT1, MZT2A, MZT2B, NEDD1, NME7, NPHP1, NPHP4, NUMA1, PIK3CA, PIK3R1, PLCG1, RAB11A, RAB3IP, RPGRIP1L, SCLT1, TCTN1, TCTN2, TCTN3, TMEM216, TMEM67, TPX2, TTBK2, TUBG1, TUBG2, TUBGCP2, TUBGCP3, TUBGCP4, TUBGCP5, TUBGCP6.
CEP43 is functionally linked, without direction, to [same complex] ACTR1A, AKAP9, ALMS1, AURKA, CCP110, CDK1, CDK5RAP2, CEP131, CEP135, CEP152, CEP162, CEP192, CEP250, CEP290, CEP41, CEP57, CEP63, CEP70, CEP72, CEP76, CEP78, CEP97, CETN2, CKAP5, CLASP1, CNTRL, CPAP, CSNK1D, CSNK1E, DCTN1, DCTN2, DCTN3, DYNC1H1, DYNC1I2, DYNLL1, HAUS1, HAUS2, HAUS3, HAUS4, HAUS5, HAUS6, HAUS7, HAUS8, HSP90AA1, IQCB1, KIF24, MAPRE1, NDE1, NEK2, NINL, ODF2, OFD1, PAFAH1B1, PCM1, PCNT, PLK4, PPP2R1A, PRKACA, PRKAR2B, SDCCAG8, SFI1, SSNA1, TUBA1A, TUBA4A, TUBB, TUBB4A, TUBB4B, YWHAE, YWHAG.